Pathway: AMP biosynthesis via de novo pathway
Organism: Latilactobacillus sakei subsp. sakei (strain 23K) (Lactobacillus sakei subsp. sakei)

Class: Purine metabolism

Sub-pathway: AMP from IMP
Step 1 of 2: Adenylosuccinate synthetase, gene purA (LCA_0063), UniProt Q38ZL5, EC 6.3.4.4
  IMP + L-aspartate + GTP = N(6)-(1,2-dicarboxyethyl)-AMP + GDP + phosphate + 2 H(+) [RHEA:15753]
  Cofactors: Mg(2+)
  Location: Cytoplasm
  Function: Plays an important role in the de novo pathway of purine nucleotide biosynthesis. Catalyzes the first committed step in the biosynthesis of AMP from IMP.
  Evidence for the pathway: by sequence model
